Candidate Homo sapiens genes, from OCR of the figure and alias matching: DNMT3B, DNMT3A, DNMT1, SMUG1, TDG, MBD4

Caption: Active DNA demethylation pathway. Active DNA demethylation takes place through the enzymatic replacement of 5mC with cytosine via the base-excision DNA repair pathway (BER) pathway. Cytosine is methylated by Dnmt1, 3a, and 3b and the resulting 5mC is oxidized to 5-hydroxymethylcytosine (5hmC) by TET1 proteins. 5hmC is then deaminated by AID into 5-hydroxy uracil (5hmU). Finally, 5hmU can be excised by TDG and repaired by the BER pathway with unmethylated cytosines. Active DNA demethylation pathway is induced in the non-replicating cells.
Paper: Age-Related Cataracts: Role of unfolded protein response, Ca2+ mobilization, epigenetic DNA modifications, and loss of Nrf2/Keap1 dependent cytoprotection. Palsamy Periyasamy, et al. Prog Retin Eye Res. ;60:1-19. PMC5600869, Fig. 4
Pathway figure: Active DNA demethylation pathway
